Subunit: PABPC1
Organism: Homo sapiens

Complexes listed under this subunit:
PABPC1, PAIP1 [PDB; PDB:1jh4]
PABPC1, ATXN2 [PDB; PDB:3ktr]
PABPC1, GSPT1 [PDB; PDB:3kui]
PABPC1, GSPT2 [PDB; PDB:3kuj]
PABPC1, LARP4 [PDB; PDB:3pkn]
PABPC1, LARP4B [PDB; PDB:3pth]
PABPC1 x8 [PDB; PDB:1cvj, PDB:8smo, PDB:3kur]
PABPC1 x2, TNRC6C x2 [PDB; PDB:2x04, PDB:3ktp]
PABPC1 x2, PAIP2 x2 [PDB; PDB:3kus, PDB:1jgn, PDB:3kut]
PABPC1 x4, CARM1 x4 [PDB; PDB:5dx8, PDB:5dxa, PDB:5dx1]
LARP1-PABPC1-RYDEN complex: PABPC1, LARP1, SHFL [CORUM; PMID 26735137]
HT_SC_Cluster301: PABPN1L, PABPC1, RBMS1, PABPC4, RBMS2, PABPC1L, RBMS3, PABPN1, PABPC3 [Compleat]
Multiprotein complex (mRNA turnover): SYNCRIP, CSDE1, PABPC1, HNRNPD, PAIP1 [CORUM, Compleat, ComplexPortal; PMID 11051545, 14755292]